Organism: Homo sapiens
Source: PhosphoSitePlus kinase-substrate dataset
Notation: residue and position, then seven residues on each side, with modifiable residues in lower case

Substrates (1):
- TDP2 (tyrosyl-DNA phosphodiesterase 2): T88 PkTyVDLtNEEtTDs (in vitro); T92 VDLtNEEtTDsTTSK (in vitro); T88 PkTyVDLtNEEtTDs (in vivo, mouse kinase); T92 VDLtNEEtTDsTTSK (in vivo, mouse kinase)

Kinase: ACVR1B (activin A receptor type 1B)
